MNXR191592: delphinidin 3-rutinoside 7-glucosyltransferase

Reaction: bisdeacylplatyconin (MNXM1106810) + 4-hydroxybenzoate (MNXM164) + H(+) (MNXM1) = Tulipanin (MNXM1364291) + 1-O-(4-hydroxybenzoyl)-beta-D-glucose (MNXM146047)
Mass and charge balanced.
Compounds:
- bisdeacylplatyconin (MNXM1106810; seedM:cpd33225), C33H40O21, charge 0, SMILES C[C@@H]1O[C@@H](OC[C@H]2O[C@@H](OC3=C(C4=CC(O)=C(O)C(O)=C4)OC4=CC(O[C@@H]5O[C@H](CO)[C@@H](O)[C@H](O)[C@H]5O)=CC(=O)C4=C3)[C@H](O)[C@@H](O)[C@@H]2O)[C@H](O)[C@H](O)[C@H]1O
- 4-hydroxybenzoate (MNXM164; chebi:17879), C7H5O3, charge -1, SMILES O=C([O-])C1=CC=C(O)C=C1
- H(+) (MNXM1; mnx:PROTON), H, charge 1, SMILES [H+]
- Tulipanin (MNXM1364291; seedM:cpd15031), C27H30O16, charge 0, SMILES C[C@@H]1O[C@@H](OC[C@H]2O[C@@H](OC3=C(C4=CC(O)=C(O)C(O)=C4)OC4=CC(O)=CC(=O)C4=C3)[C@H](O)[C@@H](O)[C@@H]2O)[C@H](O)[C@H](O)[C@H]1O
- 1-O-(4-hydroxybenzoyl)-beta-D-glucose (MNXM146047; chebi:145301), C13H16O8, charge 0, SMILES O=C(O[C@@H]1O[C@H](CO)[C@@H](O)[C@H](O)[C@H]1O)C1=CC=C(O)C=C1

The same reaction in each source database:
- ModelSEED rxn44198 (delphinidin 3-rutinoside 7-glucosyltransferase): delphinidin 3-rhamnoglucoside + 1-O-4-hydroxybenzoyl-beta-D-glucose = H+ + 4-Hydroxybenzoate + bisdeacylplatyconin
